A KEGG ortholog group

## Pathways
  Cholesterol metabolism (map04979)

## Functional classification
  KEGG Orthology (KO) > Brite Hierarchies > Protein families: genetic information processing > Membrane trafficking
  KEGG Orthology (KO) > Brite Hierarchies > Protein families: genetic information processing > Ubiquitin system
  Enzymes > 2. Transferases > 2.3  Acyltransferases > 2.3.2  Aminoacyltransferases > 2.3.2.27  RING-type E3 ubiquitin transferase
  Membrane trafficking > Endocytosis > Clathrin-mediated endocytosis > Ubiquitin E3 ligases
  Ubiquitin system > Ubiquitin ligases (E3) > Single Ring-finger type E3 > Other single Ring-finger type E3

Name of this ortholog: E3 ubiquitin-protein ligase MYLIP
KEGG ortholog K10637
Symbol: MYLIP, MIR
EC: 2.3.2.27

## Genes in model organisms
  Homo sapiens (human): MYLIP
  Mus musculus (house mouse): Mylip
  Drosophila melanogaster (fruit fly): dnr1
  Rattus norvegicus (rat): Mylip
  Danio rerio (zebrafish): mylipa, mylipb

## References
  Lindholm D et al. Mylip makes an Idol turn into regulation of LDL receptor. Cell Mol Life Sci 66:3399-402 (2009) doi:10.1007/s00018-009-0127-y
